Reaction Class (part 5 of 6)
KEGG BRITE hierarchy br08204

[3. Hydrolase reactions]
    3.1.1.55
      RC00475
      RC00476
    3.1.1.56
      RC00475
      RC00476
    3.1.1.57
      RC03110
    3.1.1.59
      RC00460
      RC00461
    3.1.1.60
      RC00020
      RC00041
    3.1.1.61
      RC00460
      RC00461
    3.1.1.63
      RC00020
      RC00041
    3.1.1.64
      RC00020
      RC02187
    3.1.1.65
      RC00537
    3.1.1.66
      RC00037
      RC00094
    3.1.1.67
      RC00020
      RC00041
    3.1.1.68
      RC00537
    3.1.1.70
      RC00020
      RC00041
    3.1.1.71
      RC00037
      RC00094
    3.1.1.77
      RC00094
      RC02055
    3.1.1.78
      RC00461
      RC01646
    3.1.1.79
      RC00020
      RC00037
      RC00041
      RC00094
    3.1.1.80
      RC00055
      RC00523
    3.1.1.81
      RC00713
    3.1.1.82
      RC00460
      RC00461
      RC02390
      RC02391
    3.1.1.83
      RC00713
      RC00983
      RC01505
    3.1.1.84
      RC00055
      RC00523
    3.1.1.85
      RC00460
      RC00461
    3.1.1.87
      RC00094
      RC02055
    3.1.1.88
      RC00020
      RC00041
    3.1.1.90
      RC00020
      RC02665
    3.1.1.91
      RC03055
    3.1.1.92
      RC01373
    3.1.1.93
      RC00055
      RC00523
    3.1.1.94
      RC00020
      RC00041
    3.1.1.95
      RC00460
      RC00461
    3.1.1.97
      RC00460
      RC00461
    3.1.1.98
      RC00020
      RC00041
    3.1.1.99
      RC00537
    3.1.1.100
      RC02390
    3.1.1.102
      RC00020
      RC00041
    3.1.1.104
      RC00537
    3.1.1.105
      RC00037
    3.1.1.106
      RC00055
      RC00523
    3.1.1.110
      RC00713
    3.1.1.111
      RC00020
      RC00041
    3.1.1.112
      RC00020
      RC00041
    3.1.1.113
      RC00020
      RC00041
    3.1.1.114
      RC00460
      RC00461
    3.1.1.118
      RC00041
    3.1.1.120
      RC00537
    3.1.1.126
      RC00537
    3.1.1.-
      RC00020
      RC00037
      RC00041
      RC00055
      RC00094
      RC00460
      RC00461
      RC00475
      RC00476
      RC00523
      RC00537
      RC00983
      RC02469
      RC02793
      RC03089
  3.1.2 Thioester hydrolases
    3.1.2.1
      RC00004
      RC00012
    3.1.2.2
      RC00004
      RC00014
    3.1.2.3
      RC00004
      RC00014
    3.1.2.4
      RC00004
      RC00014
      RC00137
    3.1.2.5
      RC00004
      RC00014
    3.1.2.6
      RC00004
      RC00137
    3.1.2.7
      RC00004
      RC00281
    3.1.2.10
      RC00167
      RC00320
    3.1.2.11
      RC00004
      RC00014
    3.1.2.12
      RC00167
      RC00320
    3.1.2.13
      RC00004
      RC00014
    3.1.2.14
      RC00014
      RC00039
    3.1.2.16
      RC00012
      RC00039
    3.1.2.17
      RC00004
      RC00137
    3.1.2.18
      RC00004
      RC00281
    3.1.2.19
      RC00004
      RC00281
    3.1.2.20
      RC00004
      RC00014
      RC00281
    3.1.2.21
      RC00014
      RC00039
    3.1.2.22
      RC00004
      RC00014
    3.1.2.23
      RC00004
      RC00174
    3.1.2.25
      RC00004
      RC01903
    3.1.2.27
      RC00004
      RC00014
    3.1.2.28
      RC00004
      RC00174
    3.1.2.29
      RC00004
      RC00014
    3.1.2.30
      RC00004
      RC00014
    3.1.2.31
      RC00014
      RC00039
    3.1.2.32
      RC00014
    3.1.2.-
      RC00004
      RC00014
      RC01429
  3.1.3 Phosphoric-monoester hydrolases
    3.1.3.1
      RC00017
      RC00151
      RC00338
    3.1.3.2
      RC00017
      RC00151
      RC00338
    3.1.3.3
      RC00017
    3.1.3.4
      RC00017
    3.1.3.5
      RC00017
    3.1.3.6
      RC00078
    3.1.3.7
      RC00078
    3.1.3.8
      RC00078
    3.1.3.9
      RC00017
    3.1.3.10
      RC00078
    3.1.3.11
      RC00017
    3.1.3.12
      RC00017
    3.1.3.14
      RC00017
    3.1.3.15
      RC00017
    3.1.3.18
      RC00017
    3.1.3.19
      RC00428
    3.1.3.20
      RC00428
    3.1.3.21
      RC00017
    3.1.3.22
      RC00017
    3.1.3.24
      RC00017
    3.1.3.25
      RC00078
    3.1.3.26
      RC00078
    3.1.3.27
      RC00017
    3.1.3.28
      RC00428
    3.1.3.29
      RC00017
    3.1.3.32
      RC00078
    3.1.3.33
      RC00017
    3.1.3.34
      RC00078
    3.1.3.35
      RC00017
    3.1.3.36
      RC00078
    3.1.3.37
      RC00017
    3.1.3.38
      RC00017
    3.1.3.39
      RC00078
    3.1.3.40
      RC00078
    3.1.3.41
      RC00151
    3.1.3.43
      RC00017
    3.1.3.44
      RC00017
    3.1.3.45
      RC00017
    3.1.3.46
      RC00152
    3.1.3.47
      RC00017
    3.1.3.48
      RC00151
    3.1.3.49
      RC00017
    3.1.3.50
      RC00017
    3.1.3.51
      RC00017
    3.1.3.52
      RC00017
    3.1.3.53
      RC00017
    3.1.3.54
      RC00017
    3.1.3.56
      RC00078
    3.1.3.57
      RC00078
    3.1.3.58
      RC00017
    3.1.3.59
      RC00017
    3.1.3.60
      RC00015
    3.1.3.62
      RC00078
    3.1.3.63
      RC00017
    3.1.3.64
      RC00078
    3.1.3.66
      RC00078
    3.1.3.67
      RC00078
    3.1.3.68
      RC00017
    3.1.3.69
      RC00017
    3.1.3.70
      RC00017
    3.1.3.71
      RC00428
    3.1.3.72
      RC00078
    3.1.3.73
      RC00017
    3.1.3.74
      RC00017
    3.1.3.75
      RC00017
    3.1.3.76
      RC00428
    3.1.3.77
      RC02074
      RC02421
      RC02779
    3.1.3.78
      RC00078
    3.1.3.79
      RC00017
    3.1.3.80
      RC00017
    3.1.3.82
      RC00017
    3.1.3.83
      RC00017
    3.1.3.85
      RC00017
    3.1.3.86
      RC00078
    3.1.3.87
      RC02074
    3.1.3.88
      RC00017
    3.1.3.89
      RC00017
    3.1.3.90
      RC00017
    3.1.3.91
      RC00017
    3.1.3.92
      RC00017
    3.1.3.93
      RC00078
    3.1.3.94
      RC00078
    3.1.3.95
      RC00078
    3.1.3.96
      RC00017
    3.1.3.97
      RC00078
    3.1.3.99
      RC00017
    3.1.3.100
      RC00017
    3.1.3.101
      RC00017
    3.1.3.102
      RC00017
    3.1.3.103
      RC00017
    3.1.3.104
      RC00017
    3.1.3.105
      RC00017
    3.1.3.106
      RC00017
    3.1.3.108
      RC00005
      RC00078
    3.1.3.109
      RC00017
    3.1.3.110
      RC00017
    3.1.3.114
      RC00017
    3.1.3.115
      RC00017
    3.1.3.-
      RC00005
      RC00017
      RC00078
      RC00152
  3.1.4 Phosphoric-diester hydrolases
    3.1.4.2
      RC00017
      RC00425
    3.1.4.3
      RC00017
      RC00425
    3.1.4.4
      RC00017
      RC00425
    3.1.4.11
      RC00017
      RC00425
    3.1.4.12
      RC00017
      RC00425
    3.1.4.13
      RC00017
      RC00425
    3.1.4.16
      RC00296
    3.1.4.17
      RC00296
    3.1.4.35
      RC00296
    3.1.4.37
      RC00296
    3.1.4.38
      RC00017
      RC00425
    3.1.4.39
      RC00017
      RC00425
    3.1.4.40
      RC00009
      RC00152
    3.1.4.41
      RC00017
      RC00425
    3.1.4.42
      RC00763
    3.1.4.43
      RC00017
      RC00296
      RC00425
    3.1.4.44
      RC00005
      RC00078
    3.1.4.45
      RC00005
      RC00078
    3.1.4.46
      RC00017
      RC00338
      RC00398
      RC00425
    3.1.4.48
      RC00005
      RC00078
    3.1.4.49
      RC00005
      RC00078
    3.1.4.50
      RC00005
      RC00078
    3.1.4.51
      RC00017
      RC00425
    3.1.4.52
      RC00296
    3.1.4.53
      RC00296
    3.1.4.55
      RC00296
    3.1.4.56
      RC00763
      RC03130
    3.1.4.57
      RC00078
      RC00296
    3.1.4.58
      RC00296
    3.1.4.59
      RC00296
    3.1.4.60
      RC00078
    3.1.4.62
      RC00017
      RC00425
    3.1.4.-
      RC00017
      RC00425
  3.1.5 Triphosphoric-monoester hydrolases
    3.1.5.1
      RC00017
  3.1.6 Sulfuric-ester hydrolases
    3.1.6.1
      RC00128
      RC00231
    3.1.6.2
      RC00231
    3.1.6.3
      RC00134
    3.1.6.6
      RC00134
    3.1.6.8
      RC00231
    3.1.6.9
      RC00231
    3.1.6.10
      RC00134
    3.1.6.11
      RC00134
    3.1.6.16
      RC00462
    3.1.6.17
      RC00518
    3.1.6.20
      RC03529
    3.1.6.21
      RC00341
  3.1.7 Diphosphoric-monoester hydrolases
    3.1.7.2
      RC00078
    3.1.7.3
      RC00017
      RC00078
      RC00338
    3.1.7.5
      RC00017
    3.1.7.6
      RC00017
    3.1.7.10
      RC00017
      RC02590
    3.1.7.11
      RC00017
    3.1.7.12
      RC01821
    3.1.7.-
      RC00017
  3.1.8 Phosphoric-triester hydrolases
    3.1.8.1
      RC00151
      RC01282
      RC01374
      RC01375
3.2 Glycosylases
  3.2.1 Glycosidases, i.e. enzymes that hydrolyse O- and S-glycosyl compounds
    3.2.1.10
      RC00028
      RC00059
      RC00077
      RC00451
    3.2.1.14
      RC00467
    3.2.1.15
      RC00049
    3.2.1.18
      RC00028
      RC00077
      RC00265
      RC01268
    3.2.1.20
      RC00028
      RC00049
      RC00077
    3.2.1.21
      RC00049
      RC00059
      RC00171
      RC00262
      RC00397
      RC00451
      RC00714
      RC00746
      RC01248
    3.2.1.22
      RC00049
      RC00059
      RC00451
    3.2.1.23
      RC00017
      RC00049
      RC00452
    3.2.1.25
      RC00467
      RC00529
      RC00530
    3.2.1.26
      RC00028
      RC00077
    3.2.1.28
      RC00049
    3.2.1.31
      RC00055
      RC00171
      RC00529
      RC00530
      RC00714
      RC01251
    3.2.1.33
      RC00049
    3.2.1.37
      RC00467
    3.2.1.39
      RC00467
    3.2.1.40
      RC00049
      RC00059
      RC00171
      RC00714
    3.2.1.42
      RC00005
      RC00078
    3.2.1.45
      RC00059
      RC00451
    3.2.1.46
      RC00059
      RC00451
    3.2.1.48
      RC00028
      RC00077
    3.2.1.49
      RC00049
    3.2.1.51
      RC00529
      RC00530
    3.2.1.52
      RC00049
    3.2.1.56
      RC00049
    3.2.1.58
      RC00467
    3.2.1.62
      RC00059
      RC00451
    3.2.1.63
      RC00049
    3.2.1.64
      RC03278
    3.2.1.65
      RC03278
    3.2.1.67
      RC00049
    3.2.1.74
      RC00049
    3.2.1.78
      RC00467
    3.2.1.82
      RC00049
    3.2.1.85
      RC00049
      RC00529
      RC00530
    3.2.1.86
      RC00049
      RC00171
      RC00714
    3.2.1.88
      RC00529
      RC00530
    3.2.1.91
      RC00799
    3.2.1.93
      RC00049
    3.2.1.97
      RC00059
      RC00451
    3.2.1.104
      RC00049
    3.2.1.105
      RC00049
    3.2.1.107
      RC00049
    3.2.1.108
      RC00049
    3.2.1.112
      RC00529
      RC00530
    3.2.1.117
      RC00059
      RC00451
    3.2.1.118
      RC00397
      RC00746
    3.2.1.119
      RC00397
      RC00746
    3.2.1.122
      RC00049
    3.2.1.123
      RC00059
      RC00451
    3.2.1.125
      RC00049
    3.2.1.126
      RC00171
      RC00714
    3.2.1.128
      RC00049
    3.2.1.139
      RC00529
      RC00530
    3.2.1.140
      RC00049
    3.2.1.141
      RC00049
    3.2.1.144
      RC00077
      RC03567
    3.2.1.147
      RC00474
      RC01077
      RC02128
    3.2.1.149
      RC00529
      RC00530
    3.2.1.163
      RC00059
      RC00451
    3.2.1.165
      RC00049
    3.2.1.167
      RC00171
      RC00714
    3.2.1.168
      RC00171
      RC00714
    3.2.1.169
      RC00059
      RC00397
      RC00451
      RC00746
    3.2.1.170
      RC00397
      RC00746
    3.2.1.175
      RC00055
      RC00523
    3.2.1.179
      RC00049
      RC02427
    3.2.1.180
      RC00049
      RC02427
    3.2.1.182
      RC00049
    3.2.1.183
      RC00005
      RC00288
    3.2.1.184
      RC00005
      RC00288
    3.2.1.185
      RC00049
    3.2.1.186
      RC00059
      RC00451
    3.2.1.187
      RC00049
    3.2.1.188
      RC00059
      RC00451
    3.2.1.189
      RC00049
      RC03211
    3.2.1.190
      RC00049
      RC01992
    3.2.1.197
      RC00049
    3.2.1.199
      RC00059
      RC00451
    3.2.1.204
      RC00049
      RC02528
    3.2.1.205
      RC00059
    3.2.1.206
      RC00049
    3.2.1.208
      RC00397
      RC00746
    3.2.1.216
      RC00049
    3.2.1.218
      RC00028
      RC00077
    3.2.1.220
      RC00049
    3.2.1.231
      RC00467
    3.2.1.-
      RC00004
      RC00005
      RC00014
      RC00059
      RC00078
      RC00171
      RC00397
      RC00451
      RC00714
      RC00746
  3.2.2 Hydrolysing N-glycosyl compounds
    3.2.2.1
      RC00063
      RC00122
      RC00318
    3.2.2.2
      RC00063
      RC00318
    3.2.2.3
      RC00033
      RC00063
      RC00318
      RC00485
    3.2.2.4
      RC00063
      RC00318
    3.2.2.5
      RC00033
      RC00485
    3.2.2.6
      RC00033
      RC00485
      RC03215
      RC03216
    3.2.2.7
      RC00063
      RC00318
    3.2.2.8
      RC00033
      RC00063
      RC00318
      RC00485
    3.2.2.9
      RC00063
      RC00318
    3.2.2.10
      RC00033
      RC00063
      RC00318
      RC00485
    3.2.2.11
      RC00481
      RC00482
    3.2.2.12
      RC00063
      RC00318
    3.2.2.13
      RC00063
      RC00318
    3.2.2.14
      RC00033
      RC00485
    3.2.2.16
      RC00063
      RC00318
    3.2.2.19
      RC00178
      RC00481
    3.2.2.24
      RC00178
      RC00481
    3.2.2.25
      RC00122
      RC00318
    3.2.2.26
      RC00063
      RC00318
    3.2.2.30
      RC00063
      RC00318
3.3 Acting on ether bonds
  3.3.2 Ether hydrolases
    3.3.2.1
      RC00350
      RC02148
    3.3.2.2
      RC00199
    3.3.2.4
      RC00743
    3.3.2.6
      RC00838
    3.3.2.7
      RC01184
    3.3.2.8
      RC01473
      RC02519
    3.3.2.9
      RC01447
      RC01728
      RC01764
      RC02087
      RC02528
      RC03509
    3.3.2.10
      RC01477
      RC01757
    3.3.2.11
      RC01215
      RC01473
    3.3.2.12
      RC02667
    3.3.2.13
      RC00350
      RC02148
    3.3.2.14
      RC00233
      RC00392
    3.3.2.15
      RC00350
    3.3.2.-
      RC01184
      RC01215
      RC01447
      RC01473
      RC01730
      RC01757
3.4 Acting on peptide bonds (peptidases)
  3.4.11 Aminopeptidases
    3.4.11.1
      RC00096
      RC00141
    3.4.11.2
      RC00096
      RC00141
    3.4.11.23
      RC00096
      RC00141
  3.4.13 Dipeptidases
    3.4.13.4
      RC00064
      RC00090
    3.4.13.5
      RC00064
      RC00090
    3.4.13.18
      RC00064
      RC00090
    3.4.13.20
      RC00064
      RC00090
    3.4.13.22
      RC00064
      RC00141
    3.4.13.23
      RC00096
      RC00141
    3.4.13.-
      RC00096
      RC00141
  3.4.14 Dipeptidyl-peptidases and tripeptidyl-peptidases
    3.4.14.13
      RC00064
      RC00090
  3.4.15 Peptidyl-dipeptidases
    3.4.15.6
      RC00064
      RC00141
  3.4.17 Metallocarboxypeptidases
    3.4.17.8
      RC00064
      RC00141
    3.4.17.21
      RC00064
      RC00141
    3.4.17.23
      RC00064
      RC02559
  3.4.19 Omega peptidases
    3.4.19.9
      RC00064
      RC00090
    3.4.19.13
      RC00064
      RC00090
    3.4.19.14
      RC00064
      RC00090
    3.4.19.16
      RC00064
      RC00090
  3.4.22
    3.4.22.-
      RC00141
  3.4.24 Metalloendopeptidases
    3.4.24.84
      RC00141
  3.4.- Acting on peptide bonds (peptidases)
    3.4.-.-
      RC00064
      RC00141
      RC01227
3.5 Acting on carbon-nitrogen bonds, other than peptide bonds
  3.5.1 In linear amides
    3.5.1.1
      RC00010
      RC01025
      RC02798
    3.5.1.2
      RC00010
      RC01025
      RC02798
    3.5.1.3
      RC00010
      RC01025
    3.5.1.4
      RC00010
      RC00100
      RC00950
      RC01025
      RC01313
    3.5.1.5
      RC01025
      RC02798
      RC02806
    3.5.1.6
      RC00096
      RC01025
    3.5.1.7
      RC00064
    3.5.1.8
      RC00165
      RC00323
    3.5.1.9
      RC00263
      RC00323
    3.5.1.10
      RC00026
      RC00111
    3.5.1.11
      RC00090
      RC00166
      RC00328
    3.5.1.12
      RC00090
      RC00096
    3.5.1.13
      RC00328
      RC00416
    3.5.1.14
      RC00064
      RC00300
      RC00328
    3.5.1.15
      RC00064
      RC00165
      RC00300
      RC00323
      RC00328
    3.5.1.16
      RC00064
      RC00300
    3.5.1.17
      RC00096
      RC00300
      RC00328
    3.5.1.18
      RC00064
      RC00090
    3.5.1.19
      RC00100
      RC01025
    3.5.1.20
      RC00096
      RC01025
    3.5.1.21
      RC00096
      RC00300
    3.5.1.22
      RC00096
      RC00141
    3.5.1.23
      RC00064
      RC00328
    3.5.1.24
      RC00090
      RC00096
    3.5.1.25
      RC00166
      RC00300
    3.5.1.26
      RC00090
      RC00166
    3.5.1.28
      RC00064
      RC00141
    3.5.1.29
      RC00300
      RC00575
      RC01025
    3.5.1.30
      RC00010
      RC01025
    3.5.1.31
      RC00165
      RC00323
    3.5.1.32
      RC00096
      RC00162
    3.5.1.33
      RC00166
      RC00300
    3.5.1.35
      RC00010
      RC01025
    3.5.1.36
      RC00090
      RC00555
    3.5.1.38
      RC00010
      RC01025
      RC02798
    3.5.1.39
      RC00090
      RC00555
    3.5.1.40
      RC00096
      RC00162
    3.5.1.41
      RC00166
      RC00300
    3.5.1.42
      RC00100
      RC01025
    3.5.1.43
      RC00010
      RC01025
    3.5.1.44
      RC00010
      RC01025
    3.5.1.46
      RC00090
      RC00096
    3.5.1.47
      RC00064
      RC00300
    3.5.1.48
      RC00096
      RC00300
    3.5.1.49
      RC02432
      RC02810
    3.5.1.50
      RC00010
    3.5.1.51
      RC00096
      RC00300
    3.5.1.52
      RC00090
      RC00166
    3.5.1.53
      RC00096
    3.5.1.54
      RC02756
    3.5.1.55
      RC00064
      RC00090
    3.5.1.56
      RC00111
      RC00731
    3.5.1.57
      RC00358
    3.5.1.58
      RC00041
      RC00744
    3.5.1.59
      RC00547
    3.5.1.60
      RC00096
    3.5.1.62
      RC00096
      RC00300
    3.5.1.63
      RC00096
      RC00300
    3.5.1.64
      RC00041
      RC00745
    3.5.1.65
      RC00090
      RC00096
    3.5.1.66
      RC00300
      RC01148
    3.5.1.67
      RC00222
    3.5.1.68
      RC00165
      RC00323
    3.5.1.71
      RC00096
      RC00957
    3.5.1.72
      RC00141
      RC00416
    3.5.1.73
      RC00010
    3.5.1.74
      RC00090
      RC00096
    3.5.1.75
      RC00041
    3.5.1.76
      RC00300
      RC00992
    3.5.1.77
      RC00064
    3.5.1.78
      RC00090
      RC00096
    3.5.1.79
      RC00162
      RC00992
    3.5.1.81
      RC00064
      RC00328
    3.5.1.82
      RC00064
      RC00328
    3.5.1.83
      RC00064
      RC00328
    3.5.1.84
      RC01287
    3.5.1.85
      RC00096
      RC00300
    3.5.1.86
      RC00358
    3.5.1.87
      RC00064
    3.5.1.88
      RC00165
      RC00323
    3.5.1.89
      RC00166
      RC00300
    3.5.1.90
      RC00090
      RC00096
    3.5.1.91
      RC00197
      RC00323
    3.5.1.92
      RC00090
      RC00096
    3.5.1.93
      RC00090
      RC00166
    3.5.1.94
      RC00090
      RC00096
    3.5.1.95
      RC00090
      RC00141
      RC00811
    3.5.1.96
      RC00064
      RC00090
    3.5.1.97
      RC00166
      RC00328
    3.5.1.99
      RC00010
      RC00090
      RC00096
    3.5.1.100
      RC00010
      RC02596
    3.5.1.101
      RC02596
    3.5.1.102
      RC00263
      RC00323
    3.5.1.103
      RC00166
      RC00300
    3.5.1.104
      RC00166
      RC00300
    3.5.1.105
      RC00166
    3.5.1.106
      RC00323
      RC02431
    3.5.1.107
      RC00950
    3.5.1.108
      RC00166
      RC00300
    3.5.1.110
      RC02737
      RC02738
    3.5.1.111
      RC00010
    3.5.1.112
      RC00166
      RC00300
    3.5.1.113
      RC00166
      RC00300
    3.5.1.114
      RC00064
      RC00300
      RC00328
    3.5.1.115
      RC00141
      RC00166
    3.5.1.116
      RC00153
      RC02805
    3.5.1.117
      RC00931
    3.5.1.118
      RC00064
      RC00090
    3.5.1.119
      RC00010
      RC00090
      RC00096
    3.5.1.121
      RC00010
    3.5.1.122
      RC00010
    3.5.1.123
      RC00416
    3.5.1.124
      RC00217
      RC00447
      RC00840
      RC03469
      RC03470
    3.5.1.125
      RC00064
      RC00300
    3.5.1.127
      RC00064
      RC00090
    3.5.1.128
      RC00064
      RC00090
    3.5.1.129
      RC00090
      RC03570
    3.5.1.130
      RC00064
      RC00090
    3.5.1.131
      RC01287
    3.5.1.132
      RC00064
      RC00090
    3.5.1.133
      RC00064
    3.5.1.134
      RC00064
      RC00090
    3.5.1.141
      RC01287
      RC01288
      RC01289
    3.5.1.-
      RC00010
      RC00033
      RC00090
      RC00096
      RC00100
      RC00162
      RC00166
      RC00197
      RC00300
      RC00323
      RC00416
      RC00485
      RC00962
      RC01575
      RC02769
      RC03504
  3.5.2 In cyclic amides
    3.5.2.1
      RC00632
      RC00680
      RC02131
      RC02132
    3.5.2.2
      RC00632
      RC00680
    3.5.2.3
      RC00632
    3.5.2.4
      RC00680
    3.5.2.5
      RC00680
    3.5.2.6
      RC01499
    3.5.2.7
      RC00683
    3.5.2.9
      RC00553
    3.5.2.10
      RC00615
    3.5.2.11
      RC00304
    3.5.2.12
      RC00931
    3.5.2.13
      RC00931
    3.5.2.14
      RC00632
    3.5.2.16
      RC01472
    3.5.2.17
      RC03393
    3.5.2.18
      RC01933
    3.5.2.19
      RC02597
    3.5.2.20
      RC03383
    3.5.2.-
      RC00653
      RC00683
      RC00931
      RC01051
  3.5.3 In linear amidines
    3.5.3.1
      RC00024
      RC00329
    3.5.3.2
      RC00024
      RC00329
    3.5.3.3
      RC00548
      RC00549
    3.5.3.4
      RC00379
      RC00712
    3.5.3.5
      RC00682
      RC01490
    3.5.3.6
      RC00177
      RC01490
    3.5.3.7
      RC00024
      RC00329
    3.5.3.8
      RC00221
      RC00681
    3.5.3.9
      RC00064
      RC01490
    3.5.3.10
      RC00024
      RC00329
    3.5.3.11
      RC00024
      RC00329
    3.5.3.12
      RC00177
      RC01490
    3.5.3.13
      RC00682
      RC01490
    3.5.3.14
      RC00329
      RC00380
    3.5.3.15
      RC00177
    3.5.3.16
      RC00329
      RC00558
    3.5.3.17
      RC00024
      RC00329
    3.5.3.18
      RC00735
      RC00736
    3.5.3.20
      RC00024
      RC00329
    3.5.3.22
      RC00024
      RC00329
    3.5.3.23
      RC00024
    3.5.3.24
      RC00024
      RC00329
    3.5.3.25
      RC00024
      RC03181
    3.5.3.26
      RC01419
    3.5.3.27
      RC00024
    3.5.3.-
      RC00416
  3.5.4 In cyclic amidines
    3.5.4.1
      RC00074
      RC00514
    3.5.4.2
      RC00477
    3.5.4.3
      RC00204
    3.5.4.4
      RC00477
    3.5.4.5
      RC00074
      RC00514
    3.5.4.6
      RC00477
    3.5.4.7
      RC00477
    3.5.4.8
      RC01207
    3.5.4.9
      RC00578
    3.5.4.10
      RC00456
    3.5.4.11
      RC00786
    3.5.4.12
      RC00074
    3.5.4.13
      RC00074
    3.5.4.15
      RC00204
    3.5.4.16
      RC00263
      RC00292
      RC00294
      RC00323
      RC00945
      RC01188
      RC02504
    3.5.4.17
      RC00477
    3.5.4.18
      RC00477
    3.5.4.19
      RC01055
    3.5.4.20
      RC01168
    3.5.4.21
      RC00809
    3.5.4.22
      RC00679
    3.5.4.23
      RC00074
    3.5.4.24
      RC00204
    3.5.4.25
      RC00293
      RC02504
    3.5.4.26
      RC00204
    3.5.4.27
      RC01870
    3.5.4.28
      RC01168
    3.5.4.29
      RC01790
    3.5.4.30
      RC01825
    3.5.4.31
      RC00477
    3.5.4.32
      RC00204
    3.5.4.33
      RC00477
    3.5.4.34
      RC00477
    3.5.4.35
      RC00074
    3.5.4.39
      RC02504
      RC03131
    3.5.4.40
      RC00477
    3.5.4.41
      RC00477
    3.5.4.42
      RC00458
      RC01422
      RC01427
    3.5.4.43
      RC01420
      RC01421
      RC01422
    3.5.4.44
      RC02661
    3.5.4.45
      RC01427
    3.5.4.46
      RC00477
    3.5.4.-
      RC01421
      RC01422
      RC01427
      RC01703
  3.5.5 In nitriles
    3.5.5.1
      RC00315
      RC00325
      RC00617
      RC00959
      RC02811
    3.5.5.2
      RC00325
      RC00959
      RC02811
    3.5.5.4
      RC00010
      RC00315
      RC00483
      RC02798
    3.5.5.5
      RC00315
      RC00325
      RC02811
    3.5.5.6
      RC00959
    3.5.5.7
      RC00325
      RC01336
      RC02811
    3.5.5.-
      RC03209
      RC03210
  3.5.99 In other compounds
    3.5.99.1
      RC00591
      RC03201
    3.5.99.2
      RC00224
      RC00652
      RC02832
    3.5.99.5
      RC01015
    3.5.99.6
      RC00163
    3.5.99.7
      RC00419
    3.5.99.8
      RC02598
    3.5.99.9
      RC03054
    3.5.99.10
      RC03275
      RC03354
    3.5.99.11
      RC03465
    3.5.99.13
      RC01072
      RC01568
    3.5.99.14
      RC01071
      RC01072
    3.5.99.15
      RC01071
      RC01072
    3.5.99.16
      RC01071
      RC01072
    3.5.99.-
      RC00163
      RC02832
  3.5.- Acting on carbon-nitrogen bonds, other than peptide bonds
    3.5.-.-
      RC00053
      RC01805
3.6 Acting on acid anhydrides
  3.6.1 In phosphorus-containing anhydrides
    3.6.1.5
      RC00002
    3.6.1.6
      RC00002
    3.6.1.7
      RC00043
    3.6.1.8
      RC00002
    3.6.1.9
      RC00002
    3.6.1.11
      RC00002
    3.6.1.12
      RC00002
    3.6.1.13
      RC00002
    3.6.1.14
      RC00002
    3.6.1.15
      RC00002
    3.6.1.16
      RC00002
    3.6.1.17
      RC00002
    3.6.1.18
      RC00002
    3.6.1.20
      RC00043
      RC00070
    3.6.1.21
      RC00002
    3.6.1.22
      RC00002
    3.6.1.23
      RC00002
    3.6.1.26
      RC00002
    3.6.1.27
      RC00002
    3.6.1.28
      RC00002
    3.6.1.29
      RC00002
    3.6.1.31
      RC00002
    3.6.1.39
      RC00002
    3.6.1.40
      RC00002
    3.6.1.41
      RC00002
    3.6.1.42
      RC00002
    3.6.1.43
      RC00002
    3.6.1.44
      RC00002
    3.6.1.45
      RC00002
    3.6.1.52
      RC00002
    3.6.1.53
      RC00002
    3.6.1.54
      RC00002
    3.6.1.55
      RC00002
    3.6.1.56
      RC00002
    3.6.1.57
      RC00005
      RC00078
    3.6.1.58
      RC00002
    3.6.1.59
      RC00002
    3.6.1.60
      RC00002
    3.6.1.61
      RC00002
    3.6.1.62
      RC00002
    3.6.1.63
      RC00002
    3.6.1.64
      RC00002
    3.6.1.65
      RC00002
    3.6.1.66
      RC00002
    3.6.1.67
      RC00002
    3.6.1.68
      RC00002
    3.6.1.73
      RC00002
    3.6.1.75
      RC00002
    3.6.1.76
      RC00002
    3.6.1.77
      RC00002
    3.6.1.-
      RC00002
      RC00005
      RC00017
      RC00078
  3.6.2 In sulfonyl-containing anhydrides
    3.6.2.1
      RC00007
      RC02809
    3.6.2.2
      RC00007
  3.6.5 Acting on GTP to facilitate cellular and subcellular movement
    3.6.5.1
      RC00002
    3.6.5.2
      RC00002
    3.6.5.3
      RC00002
    3.6.5.4
      RC00002
    3.6.5.5
      RC00002
    3.6.5.6
      RC00002
3.7 Acting on carbon-carbon bonds
  3.7.1 In ketonic substances
    3.7.1.1
      RC01380
      RC01381
    3.7.1.2
      RC00326
      RC00446
    3.7.1.3
      RC00284
      RC00415
    3.7.1.4
      RC00800
      RC00801
    3.7.1.5
      RC00326
      RC00327
      RC00446
    3.7.1.6
      RC00326
      RC01318
    3.7.1.7
      RC00326
      RC00995
    3.7.1.8
      RC00753
      RC00757
    3.7.1.9
      RC00272
      RC00753
      RC00754
      RC00755
      RC01319
      RC01337
      RC01485
    3.7.1.10
      RC00881
    3.7.1.11
      RC01265
    3.7.1.12
      RC01545
      RC02097
    3.7.1.13
      RC00753
      RC00757
    3.7.1.14
      RC00752
      RC00753
      RC01337
    3.7.1.17
      RC02018
      RC02740
    3.7.1.18
      RC03035
    3.7.1.19
      RC00800
      RC01921
    3.7.1.20
      RC00326
      RC00446
    3.7.1.21
      RC01430
      RC01431
      RC03237
    3.7.1.22
      RC02331
    3.7.1.23
      RC00326
      RC00446
    3.7.1.24
      RC00801
      RC03584
    3.7.1.25
      RC00753
      RC01277
    3.7.1.26
      RC00326
      RC03236
    3.7.1.-
      RC00326
      RC00475
      RC00476
      RC00752
      RC00753
      RC00754
      RC00757
      RC00995
      RC01164
      RC01338
      RC01339
      RC01429
      RC02010
      RC02470
      RC02471
3.8 Acting on halide bonds
  3.8.1 In carbon-halide compounds
    3.8.1.2
      RC00697
      RC01005
    3.8.1.3
      RC00697
    3.8.1.5
      RC00337
      RC00698
      RC01317
      RC01340
      RC01341
      RC02013
    3.8.1.7
      RC00492
    3.8.1.8
      RC01420
      RC01427
    3.8.1.9
      RC01005
    3.8.1.10
      RC01005
    3.8.1.11
      RC01005
    3.8.1.-
      RC01342
      RC01420
      RC02447
  3.8.2 In phosphorus-halide compounds
    3.8.2.2
      RC00542
3.9 Acting on phosphorus-nitrogen bonds
  3.9.1 Acting on phosphorus-nitrogen bonds (only sub-subclass identified to date)
    3.9.1.1
      RC00203
    3.9.1.2
      RC00203
    3.9.1.3
      RC00760
      RC03206
3.10 Acting on sulfur-nitrogen bonds
  3.10.1 Acting on sulfur-nitrogen bonds (only sub-subclass identified to date)
    3.10.1.1
      RC00630
    3.10.1.2
      RC00630
3.11 Acting on carbon-phosphorus bonds
  3.11.1 Acting on carbon-phosphorus bonds (only sub-subclass identified to date)
    3.11.1.1
      RC00368
    3.11.1.2
      RC01309
    3.11.1.3
      RC02147
3.12 Acting on sulfur-sulfur bonds
  3.12.1 Acting on sulfur-sulfur bonds (only sub-subclass identified to date)
    3.12.1.1
      RC00625
    3.12.1.2
      RC03109
3.13 Acting on carbon-sulfur bonds
  3.13.1 Acting on carbon-sulfur bonds
    3.13.1.1
      RC01469
    3.13.1.3
      RC01913
    3.13.1.4
      RC03318
    3.13.1.5
      RC03190
      RC03191
    3.13.1.6
      RC00064
      RC00090
      RC03460
    3.13.1.7
      RC03191
  3.13.2 Thioether and trialkylsulfonium hydrolases
    3.13.2.1
      RC00069
      RC01161
    3.13.2.3
      RC00021
      RC03530
3.-
  3.-.-
    3.-.-.-
      RC00002
      RC00055

[4. Lyase reactions]
4.1 Carbon-carbon lyases
  4.1.1 Carboxy-lyases
    4.1.1.1
      RC00027
      RC00343
      RC00375
      RC01194
      RC02744
    4.1.1.2
      RC00321
    4.1.1.4
      RC00040
    4.1.1.5
      RC00812
    4.1.1.6
      RC00667
    4.1.1.7
      RC00595
    4.1.1.8
      RC00620
    4.1.1.9
      RC00040
      RC00097
    4.1.1.11
      RC00299
    4.1.1.12
      RC00282
      RC00399
      RC00400
    4.1.1.14
      RC00517
    4.1.1.15
      RC00299
    4.1.1.16
      RC00517
    4.1.1.17
      RC00299
    4.1.1.18
      RC00299
    4.1.1.19
      RC00299
    4.1.1.20
      RC00299
    4.1.1.21
      RC00590
    4.1.1.22
      RC00299
    4.1.1.23
      RC00409
    4.1.1.24
      RC00390
      RC00391
    4.1.1.25
      RC00299
    4.1.1.28
      RC00299
    4.1.1.29
      RC00299
    4.1.1.30
      RC00822
    4.1.1.31
      RC02741
    4.1.1.32
      RC00002
      RC02741
    4.1.1.33
      RC00453
    4.1.1.34
      RC00619
    4.1.1.35
      RC00508
    4.1.1.36
      RC00822
    4.1.1.37
      RC00872
    4.1.1.38
      RC02741
    4.1.1.39
      RC00172
      RC00859
    4.1.1.40
      RC00506
    4.1.1.42
      RC00282
    4.1.1.43
      RC00506
    4.1.1.44
      RC00938
    4.1.1.45
      RC00779
    4.1.1.46
      RC00390
    4.1.1.47
      RC00899
    4.1.1.48
      RC00944
    4.1.1.49
      RC00002
      RC02741
    4.1.1.50
      RC00299
    4.1.1.51
      RC00569
    4.1.1.52
      RC00569
    4.1.1.53
      RC00299
    4.1.1.54
      RC00853
    4.1.1.55
      RC00390
    4.1.1.56
      RC00040
    4.1.1.57
      RC00299
    4.1.1.58
      RC00569
    4.1.1.59
      RC00391
    4.1.1.60
      RC00990
    4.1.1.61
      RC00391
    4.1.1.62
      RC00390
    4.1.1.63
      RC00391
    4.1.1.64
      RC00008
      RC01009
    4.1.1.65
      RC00299
    4.1.1.66
      RC00390
    4.1.1.67
      RC00508
    4.1.1.68
      RC01084
      RC02669
    4.1.1.69
      RC00569
    4.1.1.71
      RC00506
    4.1.1.72
      RC01577
    4.1.1.73
      RC00594
    4.1.1.74
      RC00506
    4.1.1.75
      RC00506
    4.1.1.76
      RC01290
    4.1.1.77
      RC00751
      RC02672
    4.1.1.78
      RC01096
      RC01185
    4.1.1.79
      RC00506
    4.1.1.80
      RC00506
    4.1.1.81
      RC00517
    4.1.1.82
      RC00506
    4.1.1.83
      RC01846
    4.1.1.84
      RC00972
    4.1.1.85
      RC01721
    4.1.1.86
      RC00299
    4.1.1.87
      RC00040
    4.1.1.88
      RC02550
    4.1.1.90
      RC01278
      RC02133
    4.1.1.91
      RC00390
    4.1.1.92
      RC00390
    4.1.1.93
      RC02657
    4.1.1.94
      RC00626
    4.1.1.95
      RC00299
    4.1.1.96
      RC00299
    4.1.1.97
      RC01551
    4.1.1.98
      RC00391
    4.1.1.99
      RC00453
    4.1.1.100
      RC03316
    4.1.1.101
      RC00282
    4.1.1.102
      RC00814
    4.1.1.103
      RC00569
    4.1.1.104
      RC01721
    4.1.1.105
      RC00299
    4.1.1.106
      RC03514
    4.1.1.107
      RC03515
    4.1.1.108
      RC03515
    4.1.1.109
      RC03515
    4.1.1.110
      RC03276
    4.1.1.112
      RC00040
      RC00097
    4.1.1.113
      RC00667
    4.1.1.114
      RC03571
    4.1.1.115
      RC01846
    4.1.1.116
      RC00299
    4.1.1.122
      RC00299
    4.1.1.123
      RC01436
    4.1.1.124
      RC00040
    4.1.1.126
      RC00667
    4.1.1.128
      RC00508
    4.1.1.130
      RC00391
    4.1.1.-
      RC00097
      RC00299
      RC00390
      RC00506
      RC00517
      RC00590
      RC00779
      RC01102
      RC01170
      RC01231
      RC01344
      RC01775
      RC03119
  4.1.2 Aldehyde-lyases
    4.1.2.2
      RC00421
      RC00422
    4.1.2.4
      RC00436
      RC00437
    4.1.2.5
      RC00312
      RC00372
    4.1.2.8
      RC00700
      RC00701
    4.1.2.9
      RC00032
    4.1.2.10
      RC00597
      RC00598
      RC00784
      RC02852
    4.1.2.11
      RC00597
      RC00598
      RC00784
      RC02852
    4.1.2.12
      RC00200
      RC00471
    4.1.2.13
      RC00438
      RC00439
      RC00603
      RC00604
    4.1.2.14
      RC00307
      RC00435
    4.1.2.17
      RC00603
      RC00604
      RC00721
    4.1.2.18
      RC00307
      RC00435
      RC00572
    4.1.2.19
      RC00438
      RC00599
      RC00603
      RC00604
    4.1.2.20
      RC00307
      RC00435
    4.1.2.21
      RC00307
      RC00435
    4.1.2.22
      RC00226
    4.1.2.23
      RC00307
      RC00551
    4.1.2.24
      RC00733
      RC00908
    4.1.2.25
      RC00721
      RC00943
    4.1.2.26
      RC00312
      RC00596
    4.1.2.27
      RC00264
      RC00721
      RC01266
    4.1.2.28
      RC00307
      RC00572
    4.1.2.29
      RC00603
      RC00721
    4.1.2.32
      RC00733
      RC00734
    4.1.2.33
      RC01566
      RC01594
    4.1.2.34
      RC00924
      RC00936
    4.1.2.35
      RC00919
      RC02325
    4.1.2.36
      RC00373
      RC00374
    4.1.2.38
      RC00906
      RC02327
    4.1.2.40
      RC00438
      RC00439
    4.1.2.42
      RC00312
      RC00372
    4.1.2.43
      RC00421
      RC00422
    4.1.2.44
      RC03426
    4.1.2.45
      RC00924
      RC00936
    4.1.2.46
      RC00546
      RC00784
      RC02495
      RC02852
    4.1.2.47
      RC00546
      RC00784
      RC02852
    4.1.2.48
      RC00312
      RC00372
    4.1.2.49
      RC00312
      RC00372
    4.1.2.50
      RC02846
      RC02847
    4.1.2.51
      RC00307
      RC00435
    4.1.2.52
      RC00307
      RC00572
      RC00574
      RC03057
    4.1.2.53
      RC00307
      RC00435
    4.1.2.54
      RC00307
      RC00435
    4.1.2.55
      RC00307
      RC00435
    4.1.2.56
      RC00603
      RC00721
    4.1.2.57
      RC00438
      RC00439
    4.1.2.58
      RC00307
      RC00435
    4.1.2.59
      RC00721
      RC00943
    4.1.2.60
      RC00721
      RC00943
    4.1.2.61
      RC00307
      RC01468
      RC01828
    4.1.2.68
      RC00607
    4.1.2.-
      RC00264
      RC00312
      RC00603
      RC00721
      RC00924
      RC00936
      RC01266
  4.1.3 Oxo-acid-lyases
    4.1.3.1
      RC00311
      RC00313
    4.1.3.3
      RC00159
      RC00307
      RC00600
      RC03560
    4.1.3.4
      RC00502
      RC00503
      RC01118
      RC01946
    4.1.3.6
      RC00067
      RC01118
    4.1.3.13
      RC00310
      RC00311
    4.1.3.14
      RC00311
      RC00312
    4.1.3.16
      RC00307
      RC00308
    4.1.3.17
      RC00067
      RC00502
      RC01205
    4.1.3.22
      RC01118
      RC01205
    4.1.3.24
      RC00307
      RC00308
      RC00311
      RC00407
    4.1.3.25
      RC00502
      RC01205
    4.1.3.26
      RC01118
      RC01946
    4.1.3.27
      RC00010
      RC02148
      RC02414
    4.1.3.30
      RC00286
      RC00287
    4.1.3.32
      RC00286
      RC01810
    4.1.3.34
      RC00067
      RC00502
    4.1.3.35
      RC00663
      RC00664
    4.1.3.36
      RC00004
      RC01089
      RC01923
    4.1.3.38
      RC01843
      RC02148
    4.1.3.39
      RC00307
      RC00371
    4.1.3.40
      RC00491
      RC02148
    4.1.3.41
      RC00311
      RC00312
    4.1.3.42
      RC00307
      RC00308
    4.1.3.43
      RC00307
      RC00572
    4.1.3.44
      RC03198
    4.1.3.45
      RC02148
      RC03212
    4.1.3.46
      RC00502
      RC01205
    4.1.3.-
      RC00004
      RC00067
      RC01181
      RC02095
      RC02754
  4.1.99 Other carbon-carbon lyases
    4.1.99.1
      RC00209
      RC00355
      RC01037
      RC03354
      RC03355
    4.1.99.2
      RC00355
      RC00364
      RC01037
      RC03354
      RC03355
    4.1.99.3
      RC02326
    4.1.99.5
      RC00987
      RC02543
    4.1.99.11
      RC01433
      RC01434
    4.1.99.12
      RC01792
      RC01815
    4.1.99.16
      RC02159
      RC02160
      RC02183
      RC02552
    4.1.99.17
      RC03251
      RC03252
    4.1.99.19
      RC01434
      RC03095
    4.1.99.20
      RC03177
    4.1.99.22
      RC03420
    4.1.99.23
      RC03252
    4.1.99.29
      RC02330
    4.1.99.-
      RC01433
      RC01434
4.2 Carbon-oxygen lyases
  4.2.1 Hydro-lyases
    4.2.1.1
      RC02807
    4.2.1.2
      RC00443
    4.2.1.3
      RC00497
      RC00498
      RC00618
    4.2.1.5
      RC00543
    4.2.1.6
      RC00543
    4.2.1.7
      RC00543
    4.2.1.8
      RC00543
    4.2.1.9
      RC00468
      RC01714
    4.2.1.10
      RC00848
    4.2.1.11
      RC00349
      RC01099
    4.2.1.12
      RC00543
    4.2.1.17
      RC00770
      RC00831
      RC00834
      RC01086
      RC01095
      RC01098
      RC01103
      RC01217
      RC02115
    4.2.1.18
      RC02416
    4.2.1.19
      RC00932
    4.2.1.20
      RC00209
      RC00210
      RC00700
      RC00701
      RC02868
    4.2.1.22
      RC00056
      RC00069
      RC00256
      RC00489
      RC01246
    4.2.1.24
      RC00918
      RC01781
    4.2.1.25
      RC00543
    4.2.1.27
      RC00504
      RC00565
    4.2.1.28
      RC00707
    4.2.1.30
      RC00429
    4.2.1.31
      RC00443
    4.2.1.32
      RC01382
    4.2.1.33
      RC01041
      RC01046
      RC03072
    4.2.1.34
      RC00976
    4.2.1.35
      RC00976
      RC00977
    4.2.1.36
      RC00618
    4.2.1.39
      RC00543
    4.2.1.40
      RC00543
    4.2.1.41
      RC00678
